MIBiG BGC0001218: fumosorinone

Organism: Cordyceps fumosorosea (NCBI taxon 114497)
Biosynthetic class: NRPS, Type I; PKS
Locus: KP737857.1
Annotation: completeness unknown, quality questionable.

Compounds
fumosorinone: C29H35NO5, 477.2515 Da; SMILES CC[C@@H](C)C[C@@H](C)/C=C(\C)/C=C/C=C/C=C(\C)/C(=C1C(=O)C(=CN(C1=O)O)C2=CC=C(C=C2)O)O; database ids pubchem:122208635

Genes, in cluster order
AKC54417.1 (298 aa, + strand): kinesin motor domain-containing protein
AKC54418.1 (929 aa, - strand): C6-zinc finger domain-containing protein
AKC54420.1 (509 aa, + strand): cytochrome P450 monooxygenase. predicted role: biosynthetic, additional; domains p450
AKC54421.1 (546 aa, - strand): cytochrome P450 monooxygenase. predicted role: biosynthetic, additional; domains p450
AKC54419.1 (394 aa, - strand): trans enoyl-reductase. predicted role: biosynthetic, additional; domain order PKS_ER
fumoS (AKC54422.1; 4138 aa, + strand): fumosorinone biosynthesis polyketide synthase. predicted role: biosynthetic; domain order PKS_KS(Iterative-KS) - PKS_AT - PKS_DH - cMT - PKS_KR - PKS_PP - Condensation_LCL - AMP-binding - PP-binding - TD

References: PMID 25857260